Category: CAMK
Organism: Homo sapiens
Source: kinase.com, group

Members (77):
BRSK1, BRSK2, CAMK1, CAMK1D, CAMK1G, CAMK2A, CAMK2B, CAMK2D, CAMK2G, CAMK4, CAMKV, CASK, CHEK1, CHEK2, DAPK1, DAPK2, DAPK3, DCLK1, DCLK2, DCLK3, HUNK, KALRN, MAPKAPK2, MAPKAPK3, MAPKAPK5, MARK1, MARK2, MARK3, MARK4, MELK, MKNK1, MKNK2, MYLK, MYLK2, MYLK3, NUAK1, NUAK2, OBSCN, PASK, PHKG1, PHKG2, PIM1, PIM2, PIM3, PNCK, PRKAA1, PRKAA2, PRKD1, PRKD2, PRKD3
PSKH1, PSKH2, RPS6KA1, RPS6KA2, RPS6KA3, RPS6KA4, RPS6KA5, RPS6KA6, SIK1, SIK2, SIK3, SNRK, STK11, STK17A, STK17B, STK33, STK40, TRIB1, TRIB2, TRIB3, TRIO, TSSK1B, TSSK2, TSSK3, TSSK4, TSSK6, TTN